Binding to estrogen receptor (ER)-α in immune cells leading to exacerbation of systemic lupus erythematosus (SLE)
Adverse outcome pathway 314, AOP-Wiki. Short name: Binding to ER-α leading to exacerbation of SLE
OECD status: Under Development

Abstract:
This AOP describes the linkage between the binding to estrogen receptor (ER) α in immune cells with the exacerbation of the autoimmune disease systemic lupus erythematosus (SLE).
Estrogen receptors (ERs), ERα and ERβ, are a group of proteins that are activated by the steroid hormone estrogen and are widely expressed in most tissue types, including most immune cells. ERα can be activated with exogenous and endogenous estrogens. Also, there are numerous xenoestrogens that exist in the environment and imitate estrogen. Bisphenol A (BPA) is an example of a xenoestrogen that is considered an endocrine disrupting (ED) compound. SLE is an autoimmune disease characterized by overproduction of a variety of anti-cell nuclear and other pathogenic autoantibodies. It is characterized by B-cell hyperactivity, polyclonal hypergammaglobulinemia, and immune complex deposition.
Binding to ERα in immune cells by a xenoestrogen or endogenous estrogen marks the molecular initiating event (MIE), which results in induction of GATA3 expression (KE1). One theory of immune regulation involves homeostasis between T-helper 1 (Th1) and T-helper2 (Th2) activity, however GATA3 expression induce increase of Th2 cells producing cytokine interleukin-4 (IL-4) (KE2), which results in increase of anti-DNA antibody from autoreactive B cell (KE3). This sequence of pathway means that the immune system skew from a Th1 to a Th2 profile, which results in the adverse outcome (AO) of exacerbated SLE.
We have identified a number of key events along this pathway and determined the key event relationships, based on which we have created an AOP for binding to ERα in immune cells leading to exacerbated SLE.

Events in order:
1. Molecular initiating event: Binding to estrogen receptor (ER)-α in immune cells [molecular level]
2. Key event: Induction of GATA3 expression [cellular level]
3. Key event: Increase of Th2 cells producing IL-4 [cellular level]
4. Key event: Increase of anti-DNA antibody from autoreactive B cell [cellular level]
5. Adverse outcome: Exacerbation of systemic lupus erythematosus (SLE) [individual level]

Causal links:
- Binding to estrogen receptor (ER)-α in immune cells -> Induction of GATA3 expression (adjacent, evidence moderate, quantitative understanding moderate)
- Induction of GATA3 expression -> Increase of Th2 cells producing IL-4 (adjacent, evidence moderate, quantitative understanding moderate)
- Increase of Th2 cells producing IL-4 -> Increase of anti-DNA antibody from autoreactive B cell (adjacent, evidence moderate, quantitative understanding moderate)
- Increase of anti-DNA antibody from autoreactive B cell -> Exacerbation of systemic lupus erythematosus (SLE) (adjacent, evidence moderate, quantitative understanding moderate)

Prototypical stressors: Bisphenol A (CAS 80-05-7); 17beta-Estradiol (CAS 50-28-2)

Taxa (evidence): Homo sapiens (moderate)
Life stages: All life stages (moderate)
Sex: Mixed (high)

Background:
It is well recognized that allergic diseases and autoimmune diseases are markedly increased the last several decades. About the same time, increasing scientific and social attention had been paid to environmentally dispersed chemicals that can enter the body by ingestion or adsorption and that mimic the actions of estrogens. These chemicals are termed endocrine disruptors (EDs) or environmental estrogens and are found in plastics (bisphenol-A, phthalates), pesticides (DDT, hexachlorobenzene, and dieldrin) and the like. Some of these estrogenic chemicals have also been shown to influence the immune system. Endocrine disruptors mimic hormones, block or alter hormone binding to receptors, or alter the metabolism of natural estrogens. It has been widely noted that females have stronger immune capabilities than males, as evidenced by their better immune responses to a variety of self-antigens and non-self-antigens, or vaccination. Paradoxically, the stronger immune response comes at a steep price, which is the high incidence of autoimmune diseases in females. This phenomenon of gender-based immune capability is largely attributed to the effects of sex hormones. Estrogens regulate the level of serum and uterine IgM, IgA, and IgG, and they augment antibody production to several nonself- antigens and self-antigens. It is possible that endocrine disruptors that mimic estrogenic activity may be involved in the increased incidence of autoimmune diseases such as SLE (Yurino H. 2004, Vaishali RM. 2018).

Evidence for chemical initiation (Binding to estrogen receptor (ER)-α in immune cells):
E2 activates ERα and ERβ with the same affinity although they share only 56% similarity in their ligand binding domains (Monroe DG. 2005, Papoutsi Z. 2009). Exposure E2 induced thymic atrophy, and changing T-cell phenotype (decreasing double positive (CD4+CD8+) T cell and increasing double negative (CD4-CD8-) T cell) in thymus (Okasha SA. 2001).
BPA binds to both ERα and ERβ, and ERα binding affinity of BPA is lower than that of ERβ (Takayanagi S. 2006). While these bindings are less than 2000‑fold affinity compared to the binding of estradiol to estrogen receptors (Krishnan AV. 1993).
Propylpyrazoletriol (PPT) is an ERα-selective agonist, which shows 410-fold selectivity for ERα as compared with ERβ (Kraichely DM. 2000, Li J. 2006). Li et al (2006) demonstrated that ovariectomized mice exposed PPT induced severe thymic atrophy, changing T-cell phenotype (CD4/CD8 phenotype profile) in thymus, and a reduction of mature B cell number in spleen. Since these effects by PPT were equal to or greater than E2, ERα plays the predominant role in the upregulation of immune responses.

Regulatory relevance (Exacerbation of systemic lupus erythematosus (SLE)):
There are concerns about the increase in autoimmune diseases caused by estrogen-like substances, and its accurate in vitro toxicity assessment system is required in international regulations. The OECD has published a revised version of the guidance document on standardized test guidelines for evaluating ED (OECD. 2019).

Domain of applicability:
It has long been appreciated that most autoimmune disorders are characterized by increased prevalence in females, suggesting a potential role for sex hormones (estrogen) in the etiology of autoimmunity. Females generally exhibit a stronger response to a variety of antigens including ERα ligands than males, which is perhaps one reason that they are more prone to develop autoimmune and allergic diseases such as SLE in greater severity than males. Therefore, this AOP is applicable to females and is dependent on the levels of estrogen, which means it varies with life stage, and age.
SLE frequently develop and progress in setting in which sympathoadrenomedullary and gonadal hormone levels are changing, e.g., during pregnancy, the postpartum period, or estrogen administration in menopause (Wilder RL. 1999). Women using oral contraceptives that contain estrogen or undergoing hormone replacement therapy are susceptible to major flare ups and exacerbation of the disease (Whitelaw DA. 2007).
The mechanisms described in this AOP are applicable to rodents and humans, and then the findings of this AOP are not found in any other species. However, Th2 dominant conditions induced by binding to ERα is considered likely to occur in a variety of mammalian species since ERα are expressed in all vertebrates (Eick GN. 2011).

Essentiality of the key events:
Stressor , MIE and later events:
The NZB/W F1 mouse is the oldest classical model of lupus generated by the F1 hybrid between the NZB and NZW strains. The administration of the estrogen antagonist tamoxifen diminishes immune complex deposition in the kidneys and increases survival in NZB/W F1 strain. Renal disease was evaluated by the development of albuminuria and histological changes in the kidney (Wu WM. 2000). In females of the NZB/NZW F1 strain, disruption of ERα attenuated glomerulonephritis and increased survival and reduced anti-dsDNA antibodies (Bynote KK. 2008, Isenberg DA. 2007) and ovariectomy of NZB/W F1 mice not only delayed onset of the disease but also decreased autoantibody titer Meanwhile, restoration of estradiol in ovariectomized NZB/W F1 mice reestablished high numbers of autoantibody-producing (DNA-specific) B cells, and thereby suggests a pathogenic role of estrogen in lupus (Daniel P. 2011). Both NZB and NZW display limited autoimmunity, while NZB/W F1 hybrids develop severe lupus-like phenotypes comparable to that of lupus patients. In NZM female mice, ERα inactivation markedly prolonged life-span, lowered proteinuria, and ameliorated glomerulonephritis but resulted in higher serum anti-dsDNA antibody levels (Svenson JL. 2008).
KE1 and later events:
GATA3 mRNA expression has potential to induced IL-4 production in CD4+T cell (Lambert KC. 2005). The differentiation of activated CD4+T cells into the T helper type 1 (Th1) or Th2 fate is regulated by cytokines and the transcription factors T-bet and GATA-3. Early GATA-3 expression, required for Th2 differentiation, was induced by T cell factor 1 (TCF-1) and its cofactor β-catenin, mainly from the proximal Gata3 promoter upstream of exon 1b. TCF-1 blocked Th1 fate by negatively regulating interferon-γ (IFN-γ) expression independently of β-catenin. Thus, TCF-1 initiates Th2 differentiation of activated CD4+T cells by promoting GATA-3 expression and suppressing IFN-γ expression. Higher GATA-3 expression promotes IL-4 production and initiates Th2 differentiation (Qing Y. 2009). GATA-3 mRNA expression also increased in patients with SLE, compared with the healthy control groups (Zheng H. 2015, Sonia GR. 2012).
KE2 and later events:
Administration of mAb against IL-4 before the onset of lupus was effective in preventing the onset of lupus nephritis (Nakajima A. 1997).
KE3 and later events:
In a study to investigate a novel subpopulation of B-1 cells and its roles in murine lupus, anti-double-stranded DNA (anti-dsDNA) autoantibodies were preferentially secreted by a subpopulation of CD5+ B-1 cells that expressed programmed death ligand 2 (L2pB1 cells) (Xuemei Z. 2009). A substantial proportion of hybridoma clones generated from L2pB1 cells reacted to dsDNA. L2pB1 cells are potent antigen-presenting cells and a dramatic increase of circulating L2pB1 cells in lupus-prone BXSB mice correlates with elevated serum titers of anti-dsDNA antibodies (Xuemei Z. 2009).

Weight of evidence:
Biological Plausibility
KER | KEup-KEdown | Plausibility | Rationales supported by literatures
KER 1 | Binding, Estrogen receptor α in immune cells - Induction, GATA3 expression | Weak | In immune cells, this event is confirmed indirectly; using artificial STAT6-ER fusion protein.
KER 2 | Induction, GATA3 expression - Increase, Th2 cells producing IL-4 | Strong | XXXX
KER 3 | Increase, Th2 cells producing IL-4 - Increase, anti-DNA antibody production from autoreactive B cell | Weak | XXXX
KER 4 | Increase, anti-DNA antibody production from autoreactive B cell - | Strong | XXXX
Empirical Support
KER | Empirical support of KERs
MIE=>KE 1：Binding, Estrogen receptor α in immune cells leads to Induction, GATA3 expression | Empirical support of the MIE => KE1 is weak. Rationale： MIE: XXX KE XX: XXXX
KE 1=> KE 2: Induction, GATA3 expression leads to Increase, Th2 cells producing IL-4 | Empirical support of the KE 1=> KE 2 is strong. Rationale： KE XX: XXXX AO: XXXX
KE 2=> KE 3: Increase, Th2 cells producing IL-4 leads to Increase, anti-DNA antibody production from autoreactive B cell | Empirical support of the KE 2=> KE 3 is weak. Rationale： KE XX: XXXX AO: XXXX
KE 3=>AO: Increase, antibody production from anti-DNA antibody production from autoreactive B cell leads to Exacerbation, systemic lupus erythematosus (SLE) | Empirical support of the KE 3 => AO is strong. Rationale： KE XX: XXXX AO: XXXX

Quantitative considerations:
KER1：
CD4+T cell expressed GATA3 mRNA cultured with 10-9 M (272.4 pg/mL) concentrations of 17β-estradiol for 12-16 hr (Lambert KC. 2005).
BPA (0.1 mM) also indirectly induced GATA3 expression of Th cells, and this effect is mediated by dendritic cells exposed to BPA for 24 hr (Guo H. 2010). Naïve Th cells increased GATA3 expression cultured with dendritic cells exposure of BPA (0.1 mM) for 7 days.
KER2：
Pre-stimulation 16 hr of 17β-estradiol (the concentration 10-9 M = 272.4 pg/mL) increased IL-4 secretion from CD4+T cell (Lambert KC. 2005).
KER3：
PBMCs or B cells were cultured for 7 days with 17β-estradiol (10–8 mol/L) and then, IgG and IgM production were increased up to about 150% (PBMC) and 200% (B cells) (Kanda N. 1999).
KER4：
XXXX

References:
- Yurino, H., Ishikawa, S., Sato, T., Akadegawa, K., Ito, T., Ueha, S., Inadera, H. and Matsushima, K. (2004). Endocrine disruptors (environmental estrogens) enhance autoantibody production by B1 cells. Toxicological Sciences 81(1): 139-147.
- Vaishali RM. Sex Hormones in Acquired Immunity and Autoimmune Disease. Frontiers in Immunology 2018. 9: 2279; 1-21.
- Wilder RL, Elenkov IJ, Hormonal regulation of tumor necrosis factor-alpha, interleukin-12 and interleukin-10 production by activated macrophages. A disease-modifying mechanism in rheumatoid arthritis and systemic lupus erythematosus? Ann N Y Acad Sci. 1999. 22; 876:14-31.
- Whitelaw DA, Jessop SJ. Major flares in women with SLE on combined oral contraception. Clin Rheumatol. 2007; 26(12):2163-2165.
- Eick GN, Thornton JW. Evolution of steroid receptors from an estrogen-sensitive ancestral receptor. Molecular and cellular endocrinology. 2011; 334: 31-38.
- Wu WM, Lin BF, Su YC, et al. (2000). Tamoxifen decreases renal inflammation and alleviates disease severity in autoimmune NZB/W F1 mice. Scandinavian Journal of Immunology 52(4): 393-400.
- Bynote, KK, Hackenberg, JM., Korach, K.S., Lubahn, D. B., Lane, P. H. and Gould, K. A. (2008). Estrogen receptor-alpha deficiency attenuates autoimmune disease in (NZB xNZW) F1 mice. Genes and Immunity. 9: 137-152.
- Isenberg, DA., Manson, JJ., Ehrenstein, MR. and Rahman, A. (2007). Fifty years of anti-ds DNA antibodies: are we approaching journey’s end? Rheumatology 46:1052-6.
- Daniel, P., Allison, S., Yiming, Y., Ying-Yi, Z. and Laurence, M. Murine Models of Systemic Lupus erythematosus. Journal of Biomedicine and Biotechnology 2011: ArticleID 271694
- Svenson JL, EuDaly J, Ruiz P, Korach KS, Gilkeson GS. Impact of estrogen receptor deficiency on disease expression in the NZM2410 lupus prone mouse. Clin Immunol. 2008;128(2):259-68.
- Lambert KC, Curran EM, et al. Estrogen receptor alpha (ERalpha) deficiency in macrophages results in increased stimulation of CD4+ T cells while 17beta-estradiol acts through ERalpha to increase IL-4 and GATA-3 expression in CD4+ T cells independent of antigen presentation. J Immunol. 2005; 175(9): 5716-23.
- Qing Y., Archna S., Sun Y. O., Hyung-Geun M., M Zulfiquer H., Theresa M. S., Karen E. L., Hansen D., Beibei W., Marian L. W., Zhou Z. and Jyoti M. S., T cell factor 1 initiates the T helper type 2 fate by inducing the transcription factor GATA-3 and repressing interferon-γ. Nat Immunol. 2009; 10(9): 992–999.
- Zheng H, Guo X, Zhu Y, et al., Distinct role of Tim-3 in systemic lupus erythematosus and clear cell renal cell carcinoma. Int J Clin Exp Med 2015;8(5):7029-7038.
- Sonia GR, et al. Altered AKT1 and MAPK1 Gene Expression on Peripheral Blood Mononuclear Cells and Correlation with T-Helper-Transcription Factors in Systemic Lupus Erythematosus Patients. Mediators of Inflammation 2012, Article ID 495934
- Nakajima A, Hirose S, Yagita H and Okumura K, Roles of IL-4 and IL-12 in the development of lupus in NZB/W F1 mice. J Immunol 1997; 158 (3) 1466-1472.
- Xuemei, Z., Stanley, L., et al. (2009). A Novel Subpopulation of B-1 Cells Is Enriched with Autoreactivity in Normal and Lupus-Prone Mice. Arthritis & Rheumatology 60 (12):3734-3743.
- Guo H, Liu T, Ling F, et al. Bisphenol A in combination with TNF-alpha selectively induces Th2 cell-promoting dendritic cells in vitro with an estrogen-like activity. Cell Mol Immunol. 2010;7(3):227-34.
- Kanda N. and Tamaki, K. (1999). Estrogen enhances immunoglobulin production by human PBMCs. The Journal of Allergy and Clinical Immunology 103(2): 282-288.